Retinoid Pathway and Cancer Therapeutics
Retinoid Pathway and Cancer Therapeutics. Nathan Bushue, et al. Adv Drug Deliv Rev. ;62(13):1285-1298. PMC2991380, F1

Retinoids absorbed from food are converted to retinol and bound to CRBP in the intestine. Then, retinol is converted to retinyl esters and enters into blood circulation. The liver up takes retinyl esters, which are converted to retinol-RBP complex in the hepatocyte. In the serum, the retinol-RBP complex is bound to transthyretin (TTR) in a 1:1 ratio to prevent elimination by the kidney and to ensure retinol is delivered to the target cell. The uptake of retinol by the target cell is mediated by a trans-membrane protein named “stimulated by retinoic acid 6” (STRA6), which is a RBP receptor. In the target cell, retinol either binds to CRBP or is oxidized to retinaldehyde by retinol dehydrogenase (RDH) in a reversible reaction. Then, retinaldehyde can be oxidized by retinaldehyde dehydrogenase (RALDH) to RA. In the target cell, RA either binds to CRABP or enters the nucleus and binds to nuclear receptors to regulate gene transcription. Alternatively, RA can mediate via nongenomic mechanism and regulate cellular function. Hepatocytes not only process retinoids, but also are the target cells. In addition, hepatocytes located next to the storage site (stellate cell). Thus, retinoid-mediated signaling must have a profound effect in regulating hepatocyte function and phenotype [, , ]
